L-isoleucine biosynthesis in Psychrobacter cryohalolentis (strain ATCC BAA-1226 / DSM 17306 / VKM B-2378 / K5)

Class: Amino-acid biosynthesis

Sub-pathway: L-isoleucine from 2-oxobutanoate
Step 2 of 4: Ketol-acid reductoisomerase (NADP(+)), gene ilvC (Pcryo_0524), UniProt Q1QDE6, EC 1.1.1.86
  (2R)-2,3-dihydroxy-3-methylbutanoate + NADP(+) = (2S)-2-acetolactate + NADPH + H(+) [RHEA:22068]
  (2R,3R)-2,3-dihydroxy-3-methylpentanoate + NADP(+) = (S)-2-ethyl-2-hydroxy-3-oxobutanoate + NADPH + H(+) [RHEA:13493]
  Cofactors: Mg(2+)
  Function: Involved in the biosynthesis of branched-chain amino acids (BCAA). Catalyzes an alkyl-migration followed by a ketol-acid reduction of (S)-2-acetolactate (S2AL) to yield (R)-2,3-dihydroxy-isovalerate. In the isomerase reaction, S2AL is rearranged via a Mg-dependent methyl migration to produce 3-hydroxy-3-methyl-2-ketobutyrate (HMKB). In the reductase reaction, this 2-ketoacid undergoes a metal-dependent reduction by NADPH to yield (R)-2,3-dihydroxy-isovalerate.
  Evidence for the pathway: by sequence model
